Pathway figure: Integration of C1 photosynthesis, photorespiration, and sulfur‐linked serine and methionine metabolism in plants
Paper: Evolutionary and functional relationships between plant and microbial C1
 metabolism in terrestrial ecosystems. Kolby J. Jardine, et al. New Phytol. 2025 Aug 07;248(3). PMC12489301, F1

Caption: Integration of C1 photosynthesis, photorespiration, and sulfur‐linked serine and methionine metabolism in plants. This diagram illustrates the proposed integration of the photosynthetic C1 pathway, photorespiration (C2 cycle), and sulfur and nitrogen assimilation in photosynthetic plant cells. It highlights how 5,10‐methylene‐THF (5,10‐CH2‐THF) produced in the chloroplast during C1 photosynthesis supports glycine recycling and serine regeneration, potentially bypassing mitochondrial glycine decarboxylation and thereby minimizing carbon and nitrogen loss. Glycine (C2), generated via both C1 photosynthesis and photorespiration, is converted to serine (C3) using 5,10‐CH2‐THF in the mitochondrion. In parallel, sulfate (SO4 2−) is assimilated through reduction to hydrogen sulfide (H2S) and incorporation into O‐acetylserine, yielding cysteine (C3), the first stable organic sulfur compound, which contributes to glutathione synthesis and transsulfuration pathways (not shown). Methionine biosynthesis occurs in both the chloroplast and cytosol via methionine synthase (MS), which catalyzes the condensation of 5‐methyl‐THF (from 5,10‐CH2‐THF) with homocysteine. Methionine enters the S‐adenosyl methionine (SAM) cycle, supporting widespread trans‐methylation reactions and regeneration of homocysteine. These sulfur‐ and C1‐derived metabolites underlie key physiological processes including redox regulation, antioxidant defense, phytohormone biosynthesis, and epigenetic control of gene expression. Together, this integrated metabolic network enables plants to recycle glycine, conserve nitrogen, assimilate sulfate, re‐assimilate photorespiratory CO2 and NH3, and maintain redox homeostasis. While C1 photosynthesis and photorespiration are shown here as sources of 5,10‐CH2‐THF, a third contributor–the oxidative C1 pathway–is not depicted in this figure but appears in Fig. 3. Green denotes C1 photosynthesis processes and metabolites in the chloroplast, including the synthesis of 5,10‐methylene‐THF (5,10‐CH2‐THF), methionine, and SAM. Magenta includes photorespiratory CO2 and NH3 production in the mitochondria via glycine decarboxylation, as well as NH3 re‐assimilation in the chloroplast via the glutamine synthetase/glutamate synthase (GS/GOGAT) cycle. Blue, marks photorespiratory C2 cycle reactions, including the RuBisCO oxygenation pathway and subsequent conversions of glycolate, glycine, and serine across the peroxisome and mitochondrion. Orange, indicates sulfur assimilation reactions, from sulfate uptake to cysteine and glutathione biosynthesis. Black shows cross‐compartment intermediates and SAM‐dependent methylation products exported to the cytosol
